Reaction: S-sulfocysteine = L-cysteine
Not balanced or not checked.
Compounds:
- S-sulfocysteine (MNXM732926; seedM:cpd03456)
- L-cysteine (MNXM738068; chebi:35235), C3H7NO2S, charge 0, SMILES [NH3+][C@@H](CS)C(=O)[O-]

The same reaction in each source database:
- ModelSEED: S-sulfocysteine = L-Cysteine

Names: rbs_551

Source identifiers: ModelSEED rxn11180
MetaNetX MNXR136536
